pyruvate fermentation to (S)-acetoin (MetaCyc pathway)

3 reactions in ModelSEED biochemistry, ordered through shared intermediates.

1. NAD + ACTN <=> NADH + H+ + DTYL
  Acetoin:NAD+ oxidoreductase, rxn01685; EC 1.1.1.-, 1.1.1.304, 1.1.1.5; dG'0 6.4 +/- 0.3 kcal/mol (eQuilibrator)
2. 2 Pyruvate + H+ => CO2 + (S)-2-Acetolactate
  pyruvate:pyruvate acetaldehydetransferase (decarboxylating), rxn15021; EC 2.2.1.6, 4.1.3.18
3. H+ + (S)-2-Acetolactate + Acceptor <=> CO2 + DTYL + Donor-H2
  RXN-6081.c, rxn24129

Classes: Pyruvate Fermentation to Acetoin; Butanediol Biosynthesis; Fermentation of Pyruvate; Fermentation to Alcohols; ; Generation of Precursor Metabolite and Energy

Contained in: superpathway of 2,3-butanediol biosynthesis